RHEA:22484: bis(5'-nucleosyl)-tetraphosphatase (asymmetrical)

Enzyme classification: EC 3.6.1.17, bis(5'-nucleosyl)-tetraphosphatase (asymmetrical)
Equation: P(1),P(4)-bis(5'-guanosyl) tetraphosphate + H2O = GMP + GTP + 2 H(+)
Left side:
- P(1),P(4)-bis(5'-guanosyl) tetraphosphate [P1,P4-bis(5'-guanosyl) tetraphosphate(4−)]: CHEBI:57553; formula C20H24N10O21P4, charge -4; SMILES Nc1nc2c(ncn2[C@@H]2O[C@H](COP(=O)([O-])OP(=O)([O-])OP(=O)([O-])OP(=O)([O-])OC[C@H]3O[C@@H](n4cnc5c(=O)[nH]c(N)nc54)[C@H](O)[C@@H]3O)[C@@H](O)[C@H]2O)c(=O)[nH]1
- H2O [water]: CHEBI:15377; formula H2O, charge 0; SMILES O
Right side:
- GMP [guanosine 5'-monophosphate(2−)]: CHEBI:58115; formula C10H12N5O8P, charge -2; SMILES Nc1nc2c(ncn2[C@@H]2O[C@H](COP(=O)([O-])[O-])[C@@H](O)[C@H]2O)c(=O)[nH]1
- GTP [GTP(4−)]: CHEBI:37565; formula C10H12N5O14P3, charge -4; SMILES Nc1nc2c(ncn2[C@@H]2O[C@H](COP(=O)([O-])OP(=O)([O-])OP(=O)([O-])[O-])[C@@H](O)[C@H]2O)c(=O)[nH]1
- 2 x H(+) [hydron]: CHEBI:15378; formula H, charge 1; SMILES [H+]
Reaction SMILES (left to right): NC1=NC2=C(N=CN2[C@@H]2O[C@H](COP(=O)([O-])OP(=O)([O-])OP(=O)([O-])OP(=O)([O-])OC[C@H]3O[C@@H](N4C=NC5=C4N=C(N)NC5=O)[C@H](O)[C@@H]3O)[C@@H](O)[C@H]2O)C(=O)N1.[H]O[H]>>NC1=NC2=C(N=CN2[C@@H]2O[C@H](COP(=O)([O-])[O-])[C@@H](O)[C@H]2O)C(=O)N1.NC1=NC2=C(N=CN2[C@@H]2O[C@H](COP(=O)([O-])OP(=O)([O-])OP(=O)([O-])[O-])[C@@H](O)[C@H]2O)C(=O)N1.[H+].[H+]
Status: approved, chemically balanced.
Gene Ontology function: GO:0004081 bis(5'-nucleosyl)-tetraphosphatase (asymmetrical) activity
Cross-references: MetaCyc 3.6.1.17-RXN; Reactome R-HSA-5696197.2; KEGG R01232

Enzymes curated in Swiss-Prot (37 proteins, 33 organisms):
- Arabidopsis thaliana (Mouse-ear cress): NUDT25, Nudix hydrolase 25 (Q9C6Z2; experimental; PMID:18345354)
- Bacillus subtilis (strain 168): prpE, Bis(5'-nucleosyl)-tetraphosphatase PrpE [asymmetrical] (O31614; experimental; PMID:12059787)
- Homo sapiens (Human): ENPP3, Ectonucleotide pyrophosphatase/phosphodiesterase family member 3 (O14638; experimental; PMID:12846830); NUDT2, Bis(5'-nucleosyl)-tetraphosphatase [asymmetrical] (P50583; by similarity)
- Sus scrofa (Pig): NUDT2, Bis(5'-nucleosyl)-tetraphosphatase [asymmetrical] (P50584; experimental; PMID:9147133)
- Anoxybacillus flavithermus (strain DSM 21510 / WK1): prpE, Bis(5'-nucleosyl)-tetraphosphatase PrpE [asymmetrical] (B7GLK2; by sequence model)
- Bacillus anthracis: prpE, Bis(5'-nucleosyl)-tetraphosphatase PrpE [asymmetrical] (Q81TQ0; by sequence model)
- Bacillus anthracis (strain A0248): prpE, Bis(5'-nucleosyl)-tetraphosphatase PrpE [asymmetrical] (C3P3Q5; by sequence model)
- Bacillus anthracis (strain CDC 684 / NRRL 3495): prpE, Bis(5'-nucleosyl)-tetraphosphatase PrpE [asymmetrical] (C3LBR5; by sequence model)
- Bacillus cereus (strain 03BB102): prpE, Bis(5'-nucleosyl)-tetraphosphatase PrpE [asymmetrical] (C1ELB5; by sequence model)
- Bacillus cereus (strain AH187): prpE, Bis(5'-nucleosyl)-tetraphosphatase PrpE [asymmetrical] (B7I0B6; by sequence model)
- Bacillus cereus (strain AH820): prpE, Bis(5'-nucleosyl)-tetraphosphatase PrpE [asymmetrical] (B7JEP5; by sequence model)
- Bacillus cereus (strain ATCC 10987 / NRS 248): prpE, Bis(5'-nucleosyl)-tetraphosphatase PrpE [asymmetrical] (Q73BU4; by sequence model)
- Bacillus cereus (strain ATCC 14579 / DSM 31 / CCUG 7414 / JCM 2152 / NBRC 15305 / NCIMB 9373 / NCTC 2599 / NRRL B-3711): prpE, Bis(5'-nucleosyl)-tetraphosphatase PrpE [asymmetrical] (Q81GJ7; by sequence model)
- Bacillus cereus (strain B4264): prpE, Bis(5'-nucleosyl)-tetraphosphatase PrpE [asymmetrical] (B7HGW3; by sequence model)
- Bacillus cereus (strain G9842): prpE, Bis(5'-nucleosyl)-tetraphosphatase PrpE [asymmetrical] (B7ILE8; by sequence model)
- Bacillus cereus (strain Q1): prpE, Bis(5'-nucleosyl)-tetraphosphatase PrpE [asymmetrical] (B9IU03; by sequence model)
- Bacillus cereus (strain ZK / E33L): prpE, Bis(5'-nucleosyl)-tetraphosphatase PrpE [asymmetrical] (Q63EG2; by sequence model)
- Bacillus cytotoxicus (strain DSM 22905 / CIP 110041 / 391-98 / NVH 391-98): prpE, Bis(5'-nucleosyl)-tetraphosphatase PrpE [asymmetrical] (A7GM94; by sequence model)
- Bacillus licheniformis (strain ATCC 14580 / DSM 13 / JCM 2505 / CCUG 7422 / NBRC 12200 / NCIMB 9375 / NCTC 10341 / NRRL NRS-1264 / Gibson 46): prpE, Bis(5'-nucleosyl)-tetraphosphatase PrpE [asymmetrical] (Q65LA0; by sequence model)
- Bacillus mycoides (strain KBAB4) (Bacillus weihenstephanensis): prpE, Bis(5'-nucleosyl)-tetraphosphatase PrpE [asymmetrical] (A9VJS5; by sequence model)
- Bacillus thuringiensis (strain Al Hakam): prpE, Bis(5'-nucleosyl)-tetraphosphatase PrpE [asymmetrical] (A0RB32; by sequence model)
- Bacillus thuringiensis subsp. konkukian (strain 97-27): prpE, Bis(5'-nucleosyl)-tetraphosphatase PrpE [asymmetrical] (Q6HLX9; by sequence model)
- Bacillus velezensis (strain DSM 23117 / BGSC 10A6 / LMG 26770 / FZB42) (Bacillus amyloliquefaciens subsp. plantarum): prpE, Bis(5'-nucleosyl)-tetraphosphatase PrpE [asymmetrical] (A7Z3F2; by sequence model)
- Bos taurus (Bovine): ENPP3, Ectonucleotide pyrophosphatase/phosphodiesterase family member 3 (P15396; by similarity); NUDT2, Bis(5'-nucleosyl)-tetraphosphatase [asymmetrical] (Q29RJ1; by similarity)
- Geobacillus kaustophilus (strain HTA426): prpE, Bis(5'-nucleosyl)-tetraphosphatase PrpE [asymmetrical] (Q5L1R3; by sequence model)
- Geobacillus sp. (strain WCH70): prpE, Bis(5'-nucleosyl)-tetraphosphatase PrpE [asymmetrical] (C5D7A6; by sequence model)
- Geobacillus thermodenitrificans (strain NG80-2): prpE, Bis(5'-nucleosyl)-tetraphosphatase PrpE [asymmetrical] (A4IL88; by sequence model)
- Halalkalibacterium halodurans (strain ATCC BAA-125 / DSM 18197 / FERM 7344 / JCM 9153 / C-125) (Bacillus halodurans): prpE, Bis(5'-nucleosyl)-tetraphosphatase PrpE [asymmetrical] (Q9K907; by sequence model)
- Mus musculus (Mouse): Nudt2, Bis(5'-nucleosyl)-tetraphosphatase [asymmetrical] (P56380; by similarity); Enpp3, Ectonucleotide pyrophosphatase/phosphodiesterase family member 3 (Q6DYE8; by similarity)
- Oceanobacillus iheyensis (strain DSM 14371 / CIP 107618 / JCM 11309 / KCTC 3954 / HTE831): prpE, Bis(5'-nucleosyl)-tetraphosphatase PrpE [asymmetrical] (Q8ERS7; by sequence model)
- Pongo abelii (Sumatran orangutan) (Pongo pygmaeus abelii): ENPP3, Ectonucleotide pyrophosphatase/phosphodiesterase family member 3 (Q5R5M5; by similarity)
- Rattus norvegicus (Rat): Enpp3, Ectonucleotide pyrophosphatase/phosphodiesterase family member 3 (P97675; by similarity); Nudt2, Bis(5'-nucleosyl)-tetraphosphatase [asymmetrical] (Q6PEC0; by similarity)
- Schizosaccharomyces pombe (strain 972 / ATCC 24843) (Fission yeast): aph1, Bis(5'-nucleosyl)-tetraphosphatase [asymmetrical] (P49776)

Literature: PMID:9147133, PMID:4955726, PMID:12059787, PMID:181087, PMID:6309793
